Regulon: NemR regulon
Organism: Escherichia coli K-12 MG1655
Source: RegulonDB 14.5
Regulator type: transcription factor
Targets: 2 genes (0 activated, 2 repressed, 0 both)
Site symmetry: inverted-repeat
Sequences: binding site in capitals, flanks in lower case
"N-ethylmaleimide reductase repressor," represses the nemA gene, which is involved in reductive degradation of N-ethylmaleimide (NEM) and other toxic nitrous compounds, and it also represses its own expression. NemR belongs to the TetR family of HTH-type DNA-binding transcription factors NemR binds to a region 16 bp in length, and its consensus is a palindromic sequence, TAGACCnnnnGGTCTA, which is referred as the NemR box. This box sequence, TAGACCnnnnGGTCTA, is close to the recognition sequence, TTGACCAnnTGGTCAA, of RutR (the RutR box). RutR can bind upstream of the nemRA operon; however, it does not play an important role in regulation of nemRA expression in vivo Presently, the nemRA operon is the unique member of the NemR regulon. Based on genomic SELEX and gene expression analyses, NemR could be affecting other genes, such as ydhF-ydhL, gloA, sapABCDF, yeaU, pck yeaT, and yhgE however, the regulation of the genes under control of NemR requires more detailed studies before it can be solved. The NemRA system plays an important role in Escherichia coli survival in the presence of the toxic compound N-ethylmaleimide (NEM), which is the inducer for depression of the nemRA operon. It has been experimentally verified that methylglyoxal (MG) and not NEM is the real inducer for the nemRA operon. This induction was determined by ChIP-chip analysis with DNA-RNAP occupancy when cells were exposed to growth-inhibitory concentrations of MG NemR is a transcriptional repressor that is sensitive to HOCl and related reactive chlorine species (RCS), and its gene products contribute to increased bleach resistance by detoxifying reactive electrophiles produced during this process [] The NemR regulator is controlled by alkylation of one or more of its Cys residues.
Encoded by: nemR
Also called: YdhM; NemR
Active forms: NemR
Inactive forms: NemR-methylglyoxal
Effectors that inactivate it: methylglyoxal

Regulated transcription units and genes:
- nemRA (promoter nemRp, sigma70): nemR, DNA-binding transcriptional repressor NemR; nemA, N-ethylmaleimide reductase
    repressor, site ttgcttgcacTAGACCGACTGGTCTActacactcca at -20.5 from the transcription start; strong evidence (automated inference based on similarity to consensus sequences; binding of purified proteins; gene expression analysis). PMID 18567656
